TreR regulon
Thermotoga naphthophila RKU-10, RegPrecise 3

Biological process: Trehalose utilization
Effector: Trehalose
Regulator family: ROK
Regulator locus tag: Tnap_0185
Regulog: TreR - Thermotogales
Regulator type: Transcription factor
Regulation mode: repressor
Size: 6 genes in 2 operons
Method: comparative genomics reconstruction; positions are relative to the first gene's start codon

Regulated operons:
- treT-treR. Site: ATTAATTCAAGTTACGAATAAAT at -38 (score 6.1). Genes: treT (Tnap_0184): Trehalose synthase, nucleoside diphosphate glucose dependent; treR (Tnap_0185): Regulator of trehalose utilization TreR, ROK family.
- amyE-treE-treF-treG. Site: TTATTTTCATTTAACGAAAAAAA at -143 (score 5.9). Genes: amyE (Tnap_0601): extracellular alpha-amylase precursor; treE (Tnap_0600): Trehalose ABC transporter, substrate-binding component; treF (Tnap_0599): Trehalose ABC transporter, permease component 1; treG (Tnap_0598): Trehalose ABC transporter, permease component 2.
